Type: natural product, approved drug

Targets:
5-HT3A [HTR3A] (antagonist; pKi 5.1-5.4; human; PMID 11489465, 8818349)
5-HT3AB [HTR3A|HTR3B] (antagonist; pKi 4.8; human; PMID 11489465)
DAT [Slc6a3] (inhibitor, inhibition, non-selective; pIC50 7.1; rat; PMID 15566309)

Ligand: cocaine